Inhibition, TBX1
Key event 1680, AOP-Wiki

Level of organisation: Molecular

Part of:
- TBX1 inhibition leading to congenital cardiac conotruncal anomalies (AOP 304, as molecular initiating event)